Data on one enzyme class from the literature (BRENDA) (part 7 of 23)
Reaction: triacylglycerol + H2O = diacylglycerol + a carboxylate
Post-translational modification in Sus scrofa: side-chain modification (carbohydrate residues attached to Asn166) [Brockmann 1981]; side-chain modification (isoenzymes Lc and LA1 contain 0.4 M sialic acid per mol of protein, isoenzyme LA2 contains 0.1 M sialic acid per mol of protein) [Rovery 1978]; side-chain modification (both isoenzymes are glycoproteins containing 3.8 mol of mannose and 2.9 mol of N-acetylglucosamine per mol of enzyme) [Garner 1972]; side-chain modification (contains three glucosamine residues and three mannose residues per subunit) [David 1998]
Variants in Sus scrofa: immobilization of the pancreatic lipase on a polysiloxane-polyvinyl alcohol hybrid matrix with 250 U/g matrix, the immobilized enzyme shows high activity converting triglycerides to fatty acid alkyl esters attaining yields varying from 75% to 95% [Paula 2007]
Subunits in Sus scrofa: x * 49859, calculation from amino acid sequence [De Caro 1981]; x * 50000, SDS-PAGE [Brockmann 1981]; x * 59917, calculation from nucleotide sequence [David 1998]; tetramer (4 * 60000, SDS-PAGE) [David 1998]; x * 48000, SDS-PAGE [Aloulou 2014]; x * 35000, SDS-PAGE [Bou Ali 2013]
Molecular weight in Sus scrofa: 49859 Da (x * 49859, calculation from amino acid sequence) [De Caro 1981]; 50000 Da (gel filtration, ultracentrifugation) [Brockmann 1981]; 59917 Da (x * 59917, calculation from nucleotide sequence) [David 1998]; 60000 Da (4 * 60000, SDS-PAGE) [David 1998]; 240000 Da (gel filtration) [David 1998]; 48000 Da (x * 48000, SDS-PAGE) [Aloulou 2014]; 35000 Da (x * 35000, SDS-PAGE) [Bou Ali 2013]
pH optimum in Sus scrofa: 8 (hydrolysis of tributyrin) [David 1998]; 7 (assay at) [Maruyama 2003, Tsuzuki 2004]; 7.5 (assay at) [Haiker 2004]; 8 (free lipase and immobilized lipase) [Paula 2007]; 7.7 (assay at) [Bezbradica 2007]; 7.7 [Utsugi 2009]
pH range in Sus scrofa: the immobilization procedure broadened the pH working range of the free lipase [Paula 2007]; 7-8.5 (over 80% of maximal activity within this range, immobilized lipase) [Paula 2007]
Temperature optimum in Sus scrofa: 25 °C (assay at) [Maruyama 2003]; 37 °C (assay at) [Haiker 2004, Tsuzuki 2004, Bezbradica 2007]; 40 °C (free lipase) [Paula 2007]; 45 °C (immobilized lipase) [Paula 2007]; 37 °C [Utsugi 2009]
Temperature range in Sus scrofa: 40-60 °C (activity range of free lipase and immobilized lipase, over 80% of maximal activity at 35°C-55°C of the immobilized lipase) [Paula 2007]
pH stability in Sus scrofa: 4-6 (the enzyme loses 70% of its activity at acid pH, after 5 min of incubation) [Bou Ali 2013]
Thermal stability in Sus scrofa: 45 °C (1 h, the free lipase shows 20% remaining activity) [Paula 2007]; 50 °C (1 h, complete inactivation of the free lipase) [Paula 2007]; 60 °C (1 h, the immobilized lipase shows 14.3% remaining activity) [Paula 2007]; 37 °C (the enzyme is unstable at temperatures over 37°C with less than 40% activity at 40°C, about 25% activity at 45°C, and no activity at 50°C, after 30 min of incubation) [Bou Ali 2013]
Stability in Sus scrofa: colipase and bile salts stabilize the enzyme against inactivation at its water/substrate interface: colipase and bile salts above their critical micellar concentration offer better protection than either of them alone [Borgström 1982]
Cloning in Sus scrofa: ATGL gene, DNA and amino acid sequence determination and analysis, tissue expression analysis [Deiuliis 2008]; expressed in Pichia pastoris [Aloulou 2014]; expressed in Pichia pastoris strain X-33 [Bou Ali 2013]
Purification in Sus scrofa: large scale, isoenzymes: Lc, LA1 and LA2 [Rovery 1978]; partial purification of the commercial product from elastin [Maruyama 2003]; from liver microsomes [Dolinsky 2004]; Ni-NTA affinity column chromatography [Bou Ali 2013]
Application in Sus scrofa: synthesis (application of the immobilized lipase in non-conventional biocatalysis for the synthesis of surfactants and biodiesel, overview) [Paula 2007]
Reaction and mechanism in Bacillus sp. (in: Bacteria): triacylglycerol + H2O = diacylglycerol + a carboxylate (enzyme contains the conserved pentapeptide Ala-Xaa-Ser-Xaa-Gly) [Sharma 2001]; triacylglycerol + H2O = diacylglycerol + a carboxylate (enzyme shows high enantioselectivity on racemic substrates) [Sunna 2002]
Natural substrates and products in Bacillus sp. (in: Bacteria): triolein + H2O -> diolein + oleic acid [Nawani 2000]
Substrates and products in Bacillus sp. (in: Bacteria): strain A30-1, active with triglycerides of C16:0 to C22:0fatty acids and on natural fats and oils [Sharma 2001]; tributyrin + H2O -> dibutyrin + butyrate [Sharma 2001]; triolein + H2O -> diolein + oleate (hydrolysis at all positions, strain J33) [Sharma 2001]; (RS)-1-phenylethyl acetate + H2O -> (R)-1-phenylethanol + acetate + (R)-1-phenylethyl acetate (enzyme hydrolyzes mainly the R-enantiomer, temperature-dependent, the enantioselectivity decreases with increasing temperature) [Sunna 2002]; 4-nitrophenyl butyrate + H2O -> 4-nitrophenol + butyrate (low activity) [Sunna 2002]; 4-nitrophenyl caprate + H2O -> 4-nitrophenol + caprate (best substrate) [Sunna 2002]; 4-nitrophenyl caprylate + H2O -> 4-nitrophenol + caprylate (best substrate) [Sunna 2002]; 4-nitrophenyl hexanoate + H2O -> 4-nitrophenol + hexanoate [Sunna 2002]; 4-nitrophenyl laurate + H2O -> 4-nitrophenol + laurate (best substrate) [Sunna 2002]; 4-nitrophenyl myristate + H2O -> 4-nitrophenol + myristate [Sunna 2002]; 4-nitrophenyl palmitate + H2O -> 4-nitrophenol + palmitate (low activity) [Sunna 2002]; 4-nitrophenyl stearate + H2O -> 4-nitrophenol + stearate [Sunna 2002, Kamijo 2011]; methyl(RS)-2-methyldecanoate + H2O -> (R)-2-methyldecanoic acid + methanol (enzyme hydrolyzes mainly the R-enantiomer, temperature-dependent, the enantioselectivity decreases with increasing temperature) [Sunna 2002]; LipA has a preference for 4-nitrophenyl esters with longer fatty acid chains [Sunna 2002]; 4-nitrophenyl laurate + H2O -> 4-nitrophenol + laurate [Nawani 2000, Kamijo 2011]; fatty acid substrate specificity is broad with little preference for C12 and C4 [Nawani 2000]; tributyrin + H2O -> dibutyrin + butyric acid [Nawani 2000]; tricaprin + H2O -> dicaprin + capric acid [Nawani 2000]; tricaproin + H2O -> dicaproin + caproic acid [Nawani 2000]; tricaprylin + H2O -> dicaprylin + caprylic acid [Nawani 2000]; trilaurin + H2O -> dilaurin + lauric acid [Nawani 2000]; tripalmitin + H2O -> dipalmitin + palmitic acid [Nawani 2000]; 4-nitrophenyl butyrate + H2O -> 4-nitrophenol + butyrate [Sharma 2002, Kamijo 2011]; triolein + H2O -> diolein + oleate [Sharma 2002]; 1-naphthyl octanoate + H2O -> 1-naphthol + octanoate [Kamijo 2011]; 4-nitrophenyl caprylate + H2O -> 4-nitrophenol + caprylate (at 30°C, the enzyme prefers C8 synthetic substrate (4-nitrophenyl caprylate)to shorter or longer substrates) [Kamijo 2011]; 4-nitrophenyl palmitate + H2O -> 4-nitrophenol + palmitate [Kamijo 2011]
Substrates and products in Bacillus sp. (in: Bacteria): triacylglycerol + H2O -> diacylglycerol + a carboxylate (the strain HH-01 degrades 1.0% (v/v) edible oil in nutrient broth, almost completely within 10 days) [Kamijo 2011]; trilinolein + H2O -> dilinolein + linoleate (the enzyme shows preferential hydrolysis of the 1(3)-position ester bond in trilinolein) [Kamijo 2011]; 4-nitrophenyl acetate + H2O -> 4-nitrophenol + acetate (about 45% activity compared to 4-nitrophenyl butyrate) [Khurana 2011]; 4-nitrophenyl butyrate + H2O -> 4-nitrophenol + butyrate (best substrate for wild type enzyme) [Khurana 2011]; 4-nitrophenyl decanoate + H2O -> 4-nitrophenol + decanoate (about 100% activity compared to 4-nitrophenyl butyrate) [Khurana 2011]; 4-nitrophenyl laurate + H2O -> 4-nitrophenol + laurate (about 80% activity compared to 4-nitrophenyl butyrate) [Khurana 2011]; 4-nitrophenyl myristate + H2O -> 4-nitrophenol + myristate (about 30% activity compared to 4-nitrophenyl butyrate) [Khurana 2011]; 4-nitrophenyl palmitate + H2O -> 4-nitrophenol + palmitate (about 30% activity compared to 4-nitrophenyl butyrate) [Khurana 2011]; 4-nitrophenyl stearate + H2O -> 4-nitrophenol + stearate (about 15% activity compared to 4-nitrophenyl butyrate) [Khurana 2011]
Metals and ions in Bacillus sp. (in: Bacteria): Ba2+ (activation, extracellular enzyme) [Sharma 2001]; Ca2+ (activation, extracellular enzyme) [Sharma 2001]; Ca2+ (increases enzyme expression) [Sharma 2001]; Iron (increases enzyme expression) [Sharma 2001]; Mg2+ (increases enzyme expression) [Sharma 2001]; strain A30-1 requires a complexed medium which must contains diverse metal ions, overview [Sharma 2001]; Na+ (activation, extracellular enzyme) [Sharma 2001]; Tween 80 (increases growth and enzyme production rate at 50°C, strain -12) [Sharma 2001]; Ca2+ [Sharma 2002]; the enzyme is no metalloenzyme, not affected by citrate, Ba2+, K+, and Mg2+ [Sharma 2002]; Na+ (slight activation) [Sharma 2002]; Co2+ (the activity is enhanced more than twice at 1 mM CoCl2) [Kamijo 2011]
Activators (+) in Bacillus sp. (in: Bacteria): yeast extract (increases growth and enzyme production rate at 50°C, strain -12) [Sharma 2001]; not affected by EDTA [Sharma 2002]
Inhibitors (-) in Bacillus sp. (in: Bacteria): enzyme from strain A30-1 is stable to alkaline protease treatment [Sharma 2001]; 2-mercaptoethanol [Sharma 2002]; ammonium persulfate [Sharma 2002]; ascorbic acid [Sharma 2002]; Co2+ [Sharma 2002]; Cs+ [Sharma 2002]; Cu2+ [Sharma 2002]; deoxycholate [Sharma 2002]; K+ [Sharma 2002]; Mn2+ [Sharma 2002]; not affected by EDTA [Sharma 2002]; Ni2+ (slight inhibition) [Sharma 2002]; potassium iodide [Sharma 2002]; Sn2+ [Sharma 2002]; Tween-20 [Sharma 2002]; Zn2+ [Sharma 2002]; Cu2+ (complete inhibition at 10 mM) [Kamijo 2011]; Ni2+ (78% inhibition at 10 mM) [Kamijo 2011]; phenylmethylsulfonyl fluoride (complete inhibition at 10 mM) [Kamijo 2011]; Zn2+ (86% inhibition at 10 mM) [Kamijo 2011]
KM in Bacillus sp. (in: Bacteria): 2.5 mM for 4-nitrophenyl laurate (pH 8.0, 60°C) [Nawani 2000]; 2.2 mM for 4-nitrophenyl butyrate (pH 8.0, 50°C) [Sharma 2002]
Specific activity in Bacillus sp. (in: Bacteria): 1046 µmol/min/mg (purified enzyme) [Nawani 2000]; 428.1 µmol/min/mg (purified enzyme, substrate 4-nitrophenyl butyrate) [Sharma 2002]; 32 µmol/min/mg (wild type enzyme from culture supernatant, pH 8.0, 37°C) [Khurana 2011]; 3170 µmol/min/mg (mutant enzyme I56T from culture supernatant, pH 8.0, 37°C) [Khurana 2011]; 5834 µmol/min/mg (mutant enzyme I56T after 208fold purification, pH 8.0, 37°C) [Khurana 2011]
Expression in Bacillus sp. (in: Bacteria): down-regulated (the lipA gene is down-regulated in the stationary phase) [Kamijo 2011]; up-regulated (the lipA gene is constitutively transcribed during the exponential growth phase) [Kamijo 2011]
Source tissue in Bacillus sp. (in: Bacteria): cell culture (enzyme production in presence of 1% olive oil or corn oil in the culture medium) [Sharma 2001]; strain A30-1 requires a complexed medium which must contains diverse metal ions, overview [Sharma 2001]
Variants in Bacillus sp. (in: Bacteria): I56T (the mutant shows 3fold improved thermostability at 50°C compared to the wild type enzyme, the specific activity of the mutant enzyme is enhanced approximately twice in comparison to wild type with preference for long chain triacylglycerols) [Khurana 2011]
Subunits in Bacillus sp. (in: Bacteria): monomer (1 * 45000, strain J33) [Sharma 2001]; monomer (1 * 45000, SDS-PAGE) [Nawani 2000]; x * 37000, SDS-PAGE [Sharma 2002]; x * 23000, SDS-PAGE [Kamijo 2011]; x * 22800, calculated from amino acid sequence [Kamijo 2011]; x * 24000, SDS-PAGE [Khurana 2011]
Molecular weight in Bacillus sp. (in: Bacteria): 45000 Da (1 * 45000, strain J33) [Sharma 2001]; 45000 Da (1 * 45000, SDS-PAGE) [Nawani 2000]; 46500 Da (gel filtration) [Nawani 2000]; 37000 Da (x * 37000, SDS-PAGE) [Sharma 2002]; 22800 Da (x * 22800, calculated from amino acid sequence) [Kamijo 2011]; 23000 Da (x * 23000, SDS-PAGE) [Kamijo 2011]; 24000 Da (x * 24000, SDS-PAGE) [Khurana 2011]
pH optimum in Bacillus sp. (in: Bacteria): 9.5 (enzyme from strain A30-1) [Sharma 2001]; 8 (recombinant enzyme) [Sunna 2002]; 8 (assay at) [Nawani 2000]; 8 [Sharma 2002, Khurana 2011]; 8-9 [Kamijo 2011]
pH range in Bacillus sp. (in: Bacteria): 5-12 (12% of maximal activity at pH 5.0, 18% of maximal activity at pH 12.0) [Sharma 2002]
Temperature optimum in Bacillus sp. (in: Bacteria): 50 °C (optimal growth temperature, strain RS-12, and extracellular enzyme) [Sharma 2001]; 60 °C (enzyme from strain A30-1, also optimal growth temperature for the strain in vivo at pH 9.0) [Sharma 2001]; 60 °C (recombinant enzyme) [Sunna 2002]; 60 °C (assay at) [Nawani 2000]; 50 °C [Sharma 2002]; 30 °C [Kamijo 2011]; 33 °C (wild type enzyme) [Khurana 2011]; 38 °C (mutant enzyme I56T) [Khurana 2011]
Temperature range in Bacillus sp. (in: Bacteria): 40-50 °C (strain RS-12, no growth at 40°C, maximal growth at 50°C) [Sharma 2001]
pH stability in Bacillus sp. (in: Bacteria): 4-11 [Kamijo 2011]; 5-8 (mutant enzyme I56T) [Khurana 2011]; 7-10 (wild type enzyme) [Khurana 2011]
Thermal stability in Bacillus sp. (in: Bacteria): highly thermostable enzyme, strain A30-1 [Sharma 2001]; 60 °C (15 h, 90% remaining activity) [Sharma 2001]; 75 °C (after 30 min 100% remaining activity, after 8 h 50% remaining activity, extracellular enzyme shows 50% remaining activity after 15 min) [Sharma 2001]; 60 °C (12 h stable, immobilized enzyme, thermal stabilization by 2.5 M glycerol, 2.5 M sorbitol, and 2.5 M ethylene glycol) [Nawani 2000]; 70 °C (stable, no deactivation after 150 min in presence of additives) [Nawani 2000]; 50 °C (stable for 60 min, after 120 min 90% remaining activity) [Sharma 2002]; 55 °C (half-life 240 min) [Sharma 2002]; 60 °C (half-life 150 min) [Sharma 2002]; 65 °C (half-life 90 min) [Sharma 2002]; 70 °C (half-life 45 min) [Sharma 2002]; 75 °C (half-life 30 min) [Sharma 2002]; 30 °C (the enzyme is stable up to 30°C) [Kamijo 2011]; 50 °C (the wild type enzyme shows a half-life of 7 min at 50°C, the mutant enzyme I567T shows a half-life of 21 min at 50°C) [Khurana 2011]
Stability in Bacillus sp. (in: Bacteria): Ca2+ stabilizes the enzyme at concentration of 1-10 mM with decreasing effect at higher concentration, 100% activity at 1 mM, 4% activity at 10 mM [Sharma 2002]
Storage in Bacillus sp. (in: Bacteria): enzyme is stable in nonionic detergents such as Triton X-100, Tween-80, and Tween-20, but is less stable in presence of anionic detergents e.g. deoxycholate [Sharma 2002]
Oxidation stability in Bacillus sp. (in: Bacteria): enzyme from strain A30-1 is stable to H2O2 [Sharma 2001]; enzyme retains 93% activity at 0.1% H2O2, 74% activity at 0.2% H2O2, and 47% activity at 1% H2O2 [Sharma 2002]
Cloning in Bacillus sp. (in: Bacteria): expression of LipA in Escherichia coli BL21-SI [Sunna 2002]; expressed in Escherichia coli BL21(DE3) cells [Kamijo 2011]; expressed in Escherichia coli M15 cells [Khurana 2011]
Purification in Bacillus sp. (in: Bacteria): partial from strain A30-1, 175fold from strain J33 [Sharma 2001]; gene lipA, recombinant LipA from Escherichia coli [Sunna 2002]; 175fold [Nawani 2000]; to homogeneity from culture supernatant, 201fold [Sharma 2002]; Ni-NTA column chromatography [Kamijo 2011]; mutant enzyme I56T is purified by Ni-NTA column chromatography [Khurana 2011]
Application in Bacillus sp. (in: Bacteria): synthesis (synthesis of enantiopure compounds by chemo-, regio-, and stereoselective transformations, catalysation of hydrolysis of water-immiscible triglycerides at water-liquid interface, transesterifications) [Sharma 2001]; detergent (the enzyme is usable with laundry detergents) [Sharma 2002]
Natural substrates and products in Geobacillus thermoleovorans: enzyme hydrolyzes triacylglycerides of plant oils such as olive oil, soybean oil, palm oil, and lard as carbon sources [Lee 2001]; triolein + H2O -> diolein + oleate (olive oil) [Castro-Ochoa 2005]
Substrates and products in Geobacillus thermoleovorans: 1,2,3-trioleoyl-glycerol + H2O -> ? [Lee 2001]; 1,2-dilinoleoyl-3-oleoyl-rac-glycerol + H2O -> ? [Lee 2001]; 1,3-dioleoyl-2-palmitoyl-glycerol + H2O -> ? (not BTID-A) [Lee 2001]; 1,3-dipalmitoyl-2-oleoyl-glycerol + H2O -> ? [Lee 2001]; tributyrin + H2O -> dibutyrin + butyrate (not BTID-A) [Lee 2001]; tricaprin + H2O -> dicaprin + decaprate [Lee 2001]; tricaproin + H2O -> dicaproin + caproate (not BTID-A) [Lee 2001]; tricaprylin + H2O -> dicaprylin + caprylate (best substrate, BTID-A and BTID-B) [Lee 2001]; trilaurin + H2O -> dilaurin + laurate [Lee 2001]; trimyristin + H2O -> dimyristin + myristate [Lee 2001, Soliman 2007]; tripalmitin + H2O -> dipalmitin + palmitate [Lee 2001]; tristearin + H2O -> distearin + stearate [Lee 2001]; 4-nitrophenyl laurate + H2O -> 4-nitrophenol + laurate [Castro-Ochoa 2005, Soliman 2007, Sanchez-Otero 2008, Quintana-Castro 2008]; 4-nitrophenyl butyrate + H2O -> 4-nitrophenol + butyrate [Soliman 2007]; 4-nitrophenyl caprate + H2O -> 4-nitrophenol + caprate (best 4-nitrophenyl ester substrate) [Soliman 2007]; 4-nitrophenyl caproate + H2O -> 4-nitrophenol + caproate [Soliman 2007]; 4-nitrophenyl caprylate + H2O -> 4-nitrophenol + caprylate [Soliman 2007]; 4-nitrophenyl myristate + H2O -> 4-nitrophenol + myristate [Soliman 2007]; 4-nitrophenyl palmitate + H2O -> 4-nitrophenol + palmitate [Soliman 2007]; 4-nitrophenyl stearate + H2O -> 4-nitrophenol + stearate [Soliman 2007]; substrate specificity, methyl eicosanoate and methyl decosanoate are poor substrates, overview [Soliman 2007]; triacetin + H2O -> diacetin + acetate [Soliman 2007]; tributyrin + H2O -> dibutyrin + butyrate [Soliman 2007]; tricaprylin + H2O -> dicaprylin + caprylate (best triacylglyceride substrate) [Soliman 2007]; tripalmitin + H2O -> dipalmitin + palmitate (high activity) [Soliman 2007]; 4-nitrophenyl decanoate + H2O -> 4-nitrophenol + decanoate (preferred substrate of the native mature enzyme) [Quintana-Castro 2008]; 4-nitrophenyl octanoate + H2O -> 4-nitrophenol + octanoate (preferred substrate of the recombinant mature lipase) [Quintana-Castro 2008]
Metals and ions in Geobacillus thermoleovorans: Ca2+ (activates) [Castro-Ochoa 2005]; no effect by Ba2+ and Na+ [Castro-Ochoa 2005]; Ca2+ (slight activation) [Soliman 2007]; DMSO (slight activation) [Soliman 2007]; no effect by Cs+ [Soliman 2007]; Na+ (slight activation) [Soliman 2007]
Activators (+) in Geobacillus thermoleovorans: Ca2+ (BTID-B, slight activation) [Lee 2001]; Co2+ (BTID-B, slight activation) [Lee 2001]; K+ (BTID-B, slight activation) [Lee 2001]; Mn2+ (BTID-B, slight activation) [Lee 2001]; Na+ (BTID-B, slight activation) [Lee 2001]; 2-mercaptoethanol [Soliman 2007]; DTT [Soliman 2007]
Inhibitors (-) in Geobacillus thermoleovorans: 2-mercaptoethanol (BTID-A, 26% inhibition at 1% w/v) [Lee 2001]; Ag+ (BTID-A) [Lee 2001]; Ca2+ (BTID-A, slight inhibition) [Lee 2001]; Co2+ (BTID-A) [Lee 2001]; Cu2+ (BTID-A, BTID-B) [Lee 2001]; dithiothreitol (BTID-A, 48% inhibition at 1% w/v) [Lee 2001]; DMSO (BTID-A, 54% inhibition at 1% w/v) [Lee 2001]; EDTA (BTID-B, 45% inhibition at 1% w/v, BTID-A, 68% inhibition at 1% w/v) [Lee 2001]; ethanol (BTID-A, 42% inhibition at 1% w/v) [Lee 2001]; Fe2+ (BTID-A, BTID-B) [Lee 2001]; Hg2+ (BTID-A, BTID-B) [Lee 2001]; K+ (BTID-A) [Lee 2001]; Mg2+ (BTID-A) [Lee 2001]; Mn2+ (BTID-A) [Lee 2001]; Na+ (BTID-A) [Lee 2001]; PMSF (BTID-A, 92% inhibition at 1% w/v) [Lee 2001]; SDS (BTID-B, complete inhibition at 1% w/v, no inhibition of BTID-A) [Lee 2001]; Zn2+ (BTID-A, BTID-B) [Lee 2001]; butanol (70%, 30°C, complete immediate inactivation) [Castro-Ochoa 2005]; Hg+ [Castro-Ochoa 2005]; K+ [Castro-Ochoa 2005]; Li+ [Castro-Ochoa 2005]; Mg2+ [Castro-Ochoa 2005]; Isopropanol (slight inhibition at 1%) [Soliman 2007]; poor inhibition by Mg2+ at 1 mM, and by 2-mercaptoethanol, DTT, SDS, and EDTA at 1% [Soliman 2007]; Zn2+ (86% inhibition at 1 mM) [Soliman 2007]
KM in Geobacillus thermoleovorans: 1.82 mM for tricaprylin (BTID-A, pH 7.5, 60°C) [Lee 2001]; 6.24 mM for tricaprylin (BTID-B, pH 7.5, 60°C) [Lee 2001]; 1.1 mM for 4-nitrophenyl palmitate (pH 7.5,60°C) [Soliman 2007]
Specific activity in Geobacillus thermoleovorans: 12 µmol/min/mg (purified BTID-A) [Lee 2001]; 292 µmol/min/mg (purified recombinant BTID-B) [Lee 2001]; 3586 µmol/min/mg (purified recombinant lipase) [Soliman 2007]
Source tissue in Geobacillus thermoleovorans: optimal growth at pH 6.5, 55°C in presence of 1% gum arabic, 2.5% olive oil and 0.1% w/v CaCl2 [Castro-Ochoa 2005]
Post-translational modification in Geobacillus thermoleovorans: proteolytic modification (the enzyme contains a signal sequence of 28 amino acids) [Soliman 2007]
Subunits in Geobacillus thermoleovorans: x * 18000, BTID-A, SDS-PAGE, 1* 43000, BTID-B, SDS-PAGE [Lee 2001]; x * 46000, pre-protein, SDS-PAGE, x * 43000, mature LipA, SDS-PAGE [Soliman 2007]
Molecular weight in Geobacillus thermoleovorans: 18000 Da (x * 18000, BTID-A, SDS-PAGE, 1* 43000, BTID-B, SDS-PAGE) [Lee 2001]; 43000 Da (x * 46000, pre-protein, SDS-PAGE, x * 43000, mature LipA, SDS-PAGE) [Soliman 2007]; 46000 Da (x * 46000, pre-protein, SDS-PAGE, x * 43000, mature LipA, SDS-PAGE) [Soliman 2007]; 40000 Da (mature lipase, SDS-PAGE) [Quintana-Castro 2008]; 42000 Da (mature lipase, calculated from amino acid sequence) [Quintana-Castro 2008]; 57000 Da (recombinant biotinylated enzyme, SDS-PAGE) [Quintana-Castro 2008]
pH optimum in Geobacillus thermoleovorans: 8-9 (BTID-B) [Lee 2001]; 9 (BTID-A) [Lee 2001]; 9-10 [Castro-Ochoa 2005]; 9.5 (recombinant enzyme) [Soliman 2007]; 9 (recombinant mature lipase) [Quintana-Castro 2008]; 9-10 (native enzyme) [Quintana-Castro 2008]
pH range in Geobacillus thermoleovorans: 6-11 (native enzyme) [Quintana-Castro 2008]; 7-10 (recombinant mature lipase) [Quintana-Castro 2008]
Temperature optimum in Geobacillus thermoleovorans: 60 °C (BTID-B) [Lee 2001]; 60-65 °C (BTID-A) [Lee 2001]; 60 °C [Castro-Ochoa 2005]; 60-65 °C (recombinant enzyme) [Soliman 2007]; 40 °C (recombinant mature lipase) [Quintana-Castro 2008]; 60 °C (native enzyme) [Quintana-Castro 2008]
Temperature range in Geobacillus thermoleovorans: 30-70 °C (native enzyme) [Quintana-Castro 2008]; 30-60 °C (recombinant mature lipase) [Quintana-Castro 2008]
pI in Geobacillus thermoleovorans: 6 (isoelectric focusing) [Castro-Ochoa 2005]
pH stability in Geobacillus thermoleovorans: 5-11 (purified enzyme, stable) [Castro-Ochoa 2005]; 5 (purified recombinant enzyme, stable, at 60°C) [Soliman 2007]; 10.5 (purified recombinant enzyme, stable, at 60°C) [Soliman 2007]
Thermal stability in Geobacillus thermoleovorans: 60 °C (BTID-B is stable for 2 h, BTID-A shows over 75% remaining activity after 30 min) [Lee 2001]; 70 °C (BTID-B, 30 min, 50% remaining activity) [Lee 2001]; 30 °C (pH 6.5, 1 h, completely stable, 26 h, over 80% remaining activity) [Castro-Ochoa 2005]; 50-60 °C (pH 6.5, 1 h, 75% remaining activity) [Castro-Ochoa 2005]; 70 °C (pH 6.5, 1 h, nearly complete loss of activity) [Castro-Ochoa 2005]; 70 °C (1 h, purified recombinant enzyme, stable up to) [Soliman 2007]; 50-100 °C (free enzyme retains 100% activity after 1 h at 50°C, immobilized enzyme retains 100% activity after 1 h at 60°C, free enzyme shows 13% residual activity after 1 h at 80°C, immobilized enzyme retains 15.2% residual activity after 1 h at 100°C) [Sanchez-Otero 2008]
Stability in Geobacillus thermoleovorans: immobilization by adsorption on porous polypropylene (Accurel EP-100) increases enzyme thermostability (shows residual activity even after 1 h at 100°C, when soluble enzyme completely loses activity after 1 h at 80°C) but there is no change in neither the optimum pH nor in pH resistance irrelevant to the presence of Triton X-100 during immobilization [Sanchez-Otero 2008]
Storage in Geobacillus thermoleovorans: 4°C, immobilized enzyme (Accurel EP-100), 36 days, immobilized lipase shows less activity over short chain esters than the soluble lipase [Sanchez-Otero 2008]
Organic solvents in Geobacillus thermoleovorans: BTID-B is strongly resistant to organic solvents [Lee 2001]; 2-propanol (70%, 30°C, completely stable for 1 h, loss of 18% activity after 2h) [Castro-Ochoa 2005]; Acetone (70%, 30°C, completely stable for 1 h, loss of 60% activity after 2h) [Castro-Ochoa 2005]; Butanol (70%, 30°C, complete immediate inactivation) [Castro-Ochoa 2005]; Ethanol (70%, 30°C, completely stable for 1 h, loss of 30% activity after 2h) [Castro-Ochoa 2005]; Methanol (70%, 30°C, loss of 35% activity after 2h) [Castro-Ochoa 2005]; SDS (activity is completely lost with SDS) [Sanchez-Otero 2008]; Triton X-100 (free enzyme shows less than 50% loss of activity with 0.1% (v/v) Triton X-100, lipase immobilized in the presence of Triton X-100 shows a total loss of activity after 9 cycles of reuse, retaining 53% of its initial activity after seven cycles, while the immobilized lipase without Triton X-100 loses all of its activity after 12 cycles, retaining 69% of its initial activity after 7 cycles) [Sanchez-Otero 2008]; Tween 80 (less than 50% loss of activity with 0.1% (v/v) Tween 80) [Sanchez-Otero 2008]
Cloning in Geobacillus thermoleovorans: BTID-B, DNA sequence determination and analysis, expression in Escherichia coli [Lee 2001]; gene lipA, DNA and amino acid sequence determination and anaylsis, phylogenetic analysis, expression of His6-tagged enzyme in Escherichia coli strain DH5alpha under control of the temperature-inducible lambda-promoter [Soliman 2007]; expressed in Escherichia coli [Quintana-Castro 2008]
Purification in Geobacillus thermoleovorans: to homogeneity, BTID-A 300fold, recombinant BTID-B 107.5fold [Lee 2001]; native enzyme from cell-free supernatant by isoelectric focusing, PAGE, and ultrafiltration [Castro-Ochoa 2005]; recombinant enzyme 130fold from Escherichia coli by immobilized metal-affinity chromatography and gel filtration [Soliman 2007]; partially purified by diafiltration [Sanchez-Otero 2008]

Enzyme: EC 3.1.1.3: triacylglycerol lipase.
Names used in Sus scrofa: lipase [Maruyama 2003, Bezbradica 2007, Edashige 2008, Aloulou 2014, Bou Ali 2013]; Pancreatic lipase [Haiker 2004, Tsuzuki 2004, Paula 2007, Bezbradica 2007, Utsugi 2009, Slanc 2009]; hormone-sensitive lipase [Dolinsky 2004]; HSL [Dolinsky 2004]; TGH [Dolinsky 2004]; triacylglycerol hydrolase [Dolinsky 2004, Bezbradica 2007]; triacylglycerol acylhydrolase [Slanc 2009, Aloulou 2014, Bou Ali 2013]; adipose triglyceride lipase [Deiuliis 2008]; ATGL [Deiuliis 2008]; TPL [Bou Ali 2013]
Protein in Bacillus sp. (in: Bacteria): studied in [Sharma 2001, Nawani 2000, Kamijo 2011, Khurana 2011]; thermostable lipase LipA [Sunna 2002]; thermostable alkaline lipase [Sharma 2002]
Names used in Bacillus sp. (in: Bacteria): lipase [Sharma 2001, Sunna 2002, Nawani 2000, Sharma 2002, Kamijo 2011, Khurana 2011]; LipA [Kamijo 2011]; triacylglycerol acylhydrolase [Khurana 2011]
Protein in Geobacillus thermoleovorans: 2 thermostable lipases A and B, BTID-A and BTID-B [Lee 2001]; isolated from a hot spring in Mexico [Castro-Ochoa 2005]; isolated from desert soil in Egypt, gene lipA [Soliman 2007]; Q0JRM8 [Sanchez-Otero 2008, Quintana-Castro 2008]
Names used in Geobacillus thermoleovorans: BTID [Lee 2001]; lipase [Castro-Ochoa 2005, Soliman 2007, Sanchez-Otero 2008]; LipA [Soliman 2007]; LipAB [Soliman 2007]; lipase A [Soliman 2007]; LipMatCCR11 lipase (mature lipase protein) [Quintana-Castro 2008]; triacylglycerol hydrolase [Quintana-Castro 2008]

References:
[Borgström 1982] Borgström, B. The temperature-dependent interfacial inactivation of porcine pancreatic lipase. Effect of colipase and bile salts (1982), Biochim. Biophys. Acta, 712, 490-497.
[De Caro 1981] De Caro, J.; Boudouard, M.; Bonicel, J.; Guidoni, A.; Desnuelle, G.P.; Rovery, M. Porcine pancreatic lipase. Complementation of the primary structure (1981), Biochim. Biophys. Acta, 71, 129-138.
[Brockmann 1981] Brockmann, H.L. Triglyceride lipase from porcine pancreas (1981), Methods Enzymol., 71, 619-627.
[Rovery 1978] Rovery, M.; Boudouard, M.; Bianchetta, J. An improved large scale procedure for the purification of porcine pancreatic lipase (1978), Biochim. Biophys. Acta, 525, 373-379.
[Garner 1972] Garner, C.W.; Smith, L.C. Porcine pancreatic lipase. A glycoprotein (1972), J. Biol. Chem., 247, 561-565.
[David 1998] David, L.; Guo, X.J.; Villard, C.; Moulin, A.; Puigserver, A. Purification and molecular cloning of porcine intestinal glycerol-ester hydrolase--evidence for its identity with carboxylesterase (1998), Eur. J. Biochem., 257, 142-148.
[Sharma 2001] Sharma, R.; Chisti, Y.; Banerjee, U.C. Production, purification, characterization, and applications of lipases (2001), Biotechnol. Adv., 19, 627-662.
[Lee 2001] Lee, D.W.; Kim, H.W.; Lee, K.W.; Kim, B.C.; Choe, E.A.; Lee, H.S.; Kim, D.S.; Pyun, Y.R. Purification and characterization of two distinct thermostable lipases from the gram-positive thermophilic bacterium Bacillus thermoleovorans ID-1 (2001), Enzyme Microb. Technol., 29, 363-371.
[Sunna 2002] Sunna, A.; Hunter, L.; Hutton, C.A.; Bergquist, P.L. Biochemical characterization of a recombinant thermoalkalophilic lipase and assessment of its substrate enantioselectivity (2002), Enzyme Microb. Technol., 31, 472-476.
[Maruyama 2003] Maruyama, T.; Nakajima, M.; Kondo, H.; Kawasaki, K.; Seki, M.; Goto, M. Can lipases hydrolyze a peptide bond? (2003), Enzyme Microb. Technol., 32, 655-657.
[Nawani 2000] Nawani, N.; Kaur, J. Purification, characterization and thermostability of lipase from a thermophilic Bacillus sp. J33 (2000), Mol. Cell. Biochem., 206, 91-96.
[Sharma 2002] Sharma, R.; Soni, S.K.; Vohra, R.M.; Gupta, L.K.; Gupta, J.K. Purification and characterization of a thermostable alkaline lipase from a new thermophilic Bacillus sp. RSJ-1 (2002), Process Biochem., 37, 1075-1084.
[Haiker 2004] Haiker, H.; Lengsfeld, H.; Hadvary, P.; Carriere, F. Rapid exchange of pancreatic lipase between triacylglycerol droplets (2004), Biochim. Biophys. Acta, 1682, 72-79.
[Tsuzuki 2004] Tsuzuki, W.; Ue, A.; Nagao, A.; Endo, M.; Abe, M. Inhibitory effect of lysophosphatidylcholine on pancreatic lipase-mediated hydrolysis in lipid emulsion (2004), Biochim. Biophys. Acta, 1684, 1-7.
[Dolinsky 2004] Dolinsky, V.W.; Gilham, D.; Alam, M.; Vance, D.E.; Lehner, R. Triacylglycerol hydrolase: role in intracellular lipid metabolism (2004), Cell. Mol. Life Sci., 61, 1633-1651.
[Castro-Ochoa 2005] Castro-Ochoa, L.D.; Rodriguez-Gomez, C.; Valerio-Alfaro, G.; Oliart Ros, R. Screening, purification and characterization of the thermoalkalophilic lipase produced by Bacillus thermoleovorans CCR11 (2005), Enzyme Microb. Technol., 37, 648-654.
[Paula 2007] Paula, A.V.; Urioste, D.; Santos, J.C.; de Castro, H.F. Porcine pancreatic lipase immobilized on polysiloxane-polyvinyl alcohol hybrid matrix: catalytic properties and feasibility to mediate synthesis of surfactants and biodiesel (2007), J. Chem. Technol. Biotechnol., 82, 281-288.
[Bezbradica 2007] Bezbradica, D.; Mijin, D.; Siler-Marinkovic, S.; Knezevic, Z. The effect of substrate polarity on the lipase-catalyzed synthesis of aroma esters in solvent-free systems (2007), J. Mol. Catal. B, 45, 97-101.
[Soliman 2007] Soliman, N.A.; Knoll, M.; Abdel-Fattah, Y.R.; Schmid, R.D.; Lange, S. Molecular cloning and characterization of thermostable esterase and lipase from Geobacillus thermoleovorans YN isolated from desert soil in Egypt (2007), Process Biochem., 42, 1090-1100.
[Sanchez-Otero 2008] Sanchez-Otero, M.G.; Valerio-Alfaro, G.; Garcia-Galindo, H.S.; Oliart-Ros, R.M. Immobilization in the presence of Triton X-100: modifications in activity and thermostability of Geobacillus thermoleovorans CCR11 lipase (2008), J. Ind. Microbiol. Biotechnol., 35, 1687-1693.
[Edashige 2008] Edashige, Y.; Murakami, N.; Tsujita, T. Inhibitory effect of pectin from the segment membrane of citrus fruits on lipase activity (2008), J. Nutr. Sci. Vitaminol., 54, 409-415.
[Utsugi 2009] Utsugi, A.; Kanda, A.; Hara, S. Lipase specificity in the transacylation of triacylglycerin (2009), J. Oleo Sci., 58, 123-132.
[Quintana-Castro 2008] Quintana-Castro, R.; Diaz, P.; Valerio-Alfaro, G.; Garcia, H.S.; Oliart-Ros, R. Gene cloning, expression, and characterization of the Geobacillus thermoleovorans CCR11 thermoalkaliphilic lipase (2008), Mol. Biotechnol., 42, 75-83.
[Slanc 2009] Slanc, P.; Doljak, B.; Kreft, S.; Lunder, M.; Janes, D.; Strukelj, B. Screening of selected food and medicinal plant extracts for pancreatic lipase inhibition (2009), Phytother. Res., 23, 874-877.
[Deiuliis 2008] Deiuliis, J.A.; Shin, J.; Bae, D.; Azain, M.J.; Barb, R.; Lee, K. Developmental, hormonal, and nutritional regulation of porcine adipose triglyceride lipase (ATGL) (2008), Lipids, 43, 215-225.
[Kamijo 2011] Kamijo, T.; Saito, A.; Ema, S.; Yoh, I.; Hayashi, H.; Nagata, R.; Nagata, Y.; Ando, A. Molecular and enzymatic characterization of a subfamily I.4 lipase from an edible oil-degrader Bacillus sp. HH-01 (2011), Antonie van Leeuwenhoek, 99, 179-187.
[Khurana 2011] Khurana, J.; Singh, R.; Kaur, J. Engineering of Bacillus lipase by directed evolution for enhanced thermal stability: effect of isoleucine to threonine mutation at protein surface (2011), Mol. Biol. Rep., 38, 2919-2926.
[Aloulou 2014] Aloulou, A.; Frikha, F.; Noiriel, A.; Bou Ali, M.; Abousalham, A. Kinetic and structural characterization of triacylglycerol lipases possessing phospholipase A1 activity (2014), Biochim. Biophys. Acta, 1841, 581-587.
[Bou Ali 2013] Bou Ali, M.; Karray, A.; Gargouri, Y.; Ben Ali, Y. N-terminal domain of turkey pancreatic lipase is active on long chain triacylglycerols and stabilized by colipase (2013), PLoS ONE, 8, e71605.